# Ly-6/uPAR domain-containing protein 6
KEGG ortholog K25367
Symbol: LYPD6

## Pathways
  Neuroactive ligand-receptor interaction (map04080)

## Genes in model organisms
  Homo sapiens (human): LYPD6
  Mus musculus (house mouse): Lypd6
  Rattus norvegicus (rat): Lypd6
  Danio rerio (zebrafish): lypd6

## Cross-references
  GO: 0030548
  TC: 8.A.31.1

## References
  Zhang Y et al. Identification and characterization of human LYPD6, a new member of the Ly-6 superfamily. Mol Biol Rep 37:2055-62 (2010) doi:10.1007/s11033-009-9663-7
